Organism: Homo sapiens
Source: MitoCarta3.0 (Rath et al. 2021, PMID:33174596)

Members (6):
- ALDH18A1 (aldehyde dehydrogenase 18 family member A1): (matrix)
- ALDH4A1 (aldehyde dehydrogenase 4 family member A1): (matrix)
- OAT (ornithine aminotransferase): (matrix)
- PRODH: (inner membrane)
- PYCR1 (pyrroline-5-carboxylate reductase 1): (matrix)
- PYCR2 (pyrroline-5-carboxylate reductase 2): (matrix)

Mitochondrial pathway: Proline metabolism
Parent terms: is a Amino acid metabolism
